L-ascorbate degradation II (bacterial, aerobic)

Organism: Escherichia coli K-12 MG1655
Source: EcoCyc 27.1

Reaction steps:
1. 2 L-ascorbate + hydrogen peroxide => L-ascorbate + L-dehydro-ascorbate + 2 H2O (EC 1.11.1.11; RXN-12440; spontaneous)
2. L-dehydro-ascorbate + H2O => 2,3-dioxo-L-gulonate (RXN-21400; spontaneous)
3. H+ + 2,3-dioxo-L-gulonate + NADH => 3-keto-L-gulonate + NAD+ (EC 1.1.1.130; RXN0-703)
   enzyme: 2,3-diketo-L-gulonate reductase, encoded by yiaK (b3575); inhibited by (R)-malate (competitive), L-tartrate (competitive); evidence: experimental, PMID 11741871, 14718529. Note: D-malate is a stronger inhibitor than L-malate [PMID 14718529].
4. 3-keto-L-gulonate + ATP => H+ + 3-keto-L-gulonate 6-phosphate + ADP (RXN0-704)
   enzyme: 3-keto-L-gulonate kinase, encoded by lyxK (b3580); cofactors: Mg2+; kcat 3-keto-L-gulonate 48 /s; evidence: experimental, PMID 11741871
5. H+ + 3-keto-L-gulonate 6-phosphate => L-xylulose 5-phosphate + CO2 (EC 4.1.1.85; RXN0-705)
   enzyme: 3-keto-L-gulonate-6-phosphate decarboxylase, encoded by sgbH (b3581); kcat 3-keto-L-gulonate 6-phosphate 64 /s; evidence: experimental, PMID 11741871. Note: 3-keto-L-gulonate is not a substrate [PMID 11741871].
   enzyme: 3-keto-L-gulonate-6-phosphate decarboxylase, encoded by ulaD (b4196); cofactors: Mg2+; Km 3-keto-L-gulonate 6-phosphate 670 µM; evidence: experimental, PMID 11741871, 15157077. Note: 3-keto-L-gulonate is not a substrate [PMID 11741871]. The enzyme can catalyze an aldol condensation reaction with D-ribulose 5-phosphate and L-xylulose 5-phosphate at low efficiency [PMID 15697206].
6. L-xylulose 5-phosphate => L-ribulose 5-phosphate (EC 5.1.3.22; LXULRU5P-RXN)
   enzyme: L-xylulose 5-phosphate 3-epimerase, encoded by sgbU (b3582); evidence: computational, PMID 10913097
   enzyme: L-ribulose-5-phosphate 3-epimerase, encoded by ulaE (b4197); evidence: experimental, PMID 11741871
7. L-ribulose 5-phosphate <=> D-xylulose 5-phosphate (EC 5.1.3.4; RIBULPEPIM-RXN)
   enzyme: L-ribulose-5-phosphate 4-epimerase, encoded by ulaF (b4198); evidence: experimental, PMID 11741871
   enzyme: L-ribulose-5-phosphate 4-epimerase, encoded by araD (b0061); cofactors: Zn2+; Km L-ribulose 5-phosphate 47 µM, L-ribulose 5-phosphate 47.1 µM, L-ribulose 5-phosphate 87 µM; kcat L-ribulose 5-phosphate 17.3 /s, L-ribulose 5-phosphate 19.4 /s, L-ribulose 5-phosphate 20.4 /s; evidence: experimental, PMID 9548961, 10769138, 10769139, 11732896. Note: The enzyme was first purified from E. coli B/r [PMID 4879898].  The equilibrium constant is 1.2, in favor of the D-xylulose-5-phosphate epimer [PMID 9548961].  The data from [PMID 10769139] and [PMID 11732896] are for E. coli B/r.
   enzyme: L-ribulose-5-phosphate 4-epimerase, encoded by sgbE (b3583); evidence: experimental, PMID 10913097, 11741871

Genes (9): yiaK, lyxK, sgbH, ulaD, sgbU, ulaE, ulaF, araD, sgbE

Identifier: PWY-6961
Pathway class: L-Ascorbate Degradation
Linked pathways: 2,3-dioxo-L-gulonate -> Na+ [out] + 2,3-dioxo-L-gulonate [out] => Na+ [in] + 2,3-dioxo-L-gulonate [in]; D-xylulose 5-phosphate -> pentose phosphate pathway (non-oxidative branch) I

Summary:
General Background

L-ascorbate, also known as vitamin C, fulfils multiple essential roles in both plants and animals. Being a strong reducing agent, it functions as an antioxidant and a redox buffer. It is also a cofactor for several enzymes, which are involved in many important pathways, including collagen hydroxylation, carnitine biosynthesis, norepinephrine biosynthesis, and hormone and tyrosine metabolism.

Under aerobic conditions L-ascorbate is oxidized in cells to dehydroascorbate (via the radical monodehydroascorbate radical), which can be recycled back to ascorbate by the ascorbate glutathione cycle. However, once formed, dehydroascorbate can be further broken down in vivo by irreversible reactions, escaping the ascorbate glutathione cycle.

Several pathways for the irreversible catabolism of ascorbate have been described. Facultatively aerobic bacteria such as Escherichia coli and Klebsiella pneumoniae degrade L-ascorbate by different pathways under aerobic and anaerobic conditions (see L-ascorbate degradation II (bacterial, aerobic) and L-ascorbate degradation I (bacterial, anaerobic)). The anaerobic pathway begins with phosphorylation of ascorbate (mediated by a PTS-type transporter), while the aerobic pathway proceeds via 2,3-dioxo-L-gulonate. Both pathways produce D-xylulose 5-phosphate, a centeral metabolite that is fed into the pentose phosphate pathway [PMID 18708499].

About This Pathway

Under anaerobic conditions Escherichia coli and Klebsiella pneumoniae degrade L-ascorbate via L-ascorbate 6-phosphate utilizing the enzymes encoded by the ula regulon (see L-ascorbate degradation I (bacterial, anaerobic)). Under aerobic conditions L-ascorbate is auto-oxidized to 2,3-dioxo-L-gulonate, which can not be degraded by the anaerobic pathway. A different set of enzymes, encoded by the yiaK-S operon, enables the cells to catabolize L-ascorbate under aerobic conditions as well [PMID 18708499].

The yiaK-S operon, which is controled by the YiaJ repressor, encodes two unique proteins - a reductase (yiaK) and a kinase (yiaP) as well as three proteins that are paralogous to ula operon proteins: a carboxylase (yiaQ) and two epimerases (yiaS and yiaR) (note tha many of these genes are now known under different names). YiaK and YiaP convert 2,3-dioxo-L-gulonate to 3-keto-L-gulonate 6-phosphate, which can be processed by the rest of the enzymes to D-xylulose 5-phosphate, a centeral metabolite that is fed into the pentose phosphate pathway.

Curiously, the yia regulon is also regulated by L-ascorbate 6-phosphate, a metabolite that can only be produced by the L-ascorbate specific PTS enzyme II, which is encoded by the ula regulon. Thus, efficient aerobic metabolism of L-ascorbate is dependent on the presence of both systems. In addition, the expression of the yiaK-S operon, but not the expression of the ula regulon, is regulated by oxygen availability. Both systems are regulated by the cyclic AMP (cAMP)-cAMP receptor protein (CRP) complex and by IHF [PMID 18708499].
